Curated chemical-gene interactions, Comparative Toxicogenomics Database
Organism: Homo sapiens

Effects on cell and tissue processes:
- epigallocatechin gallate inhibits the reaction [the compound results in decreased cellular metabolic process], in Neurons, Cell Line, Tumor (PMID 36535315)
- the compound results in decreased cellular metabolic process, in Neurons, Cell Line, Tumor (PMID 36535315)

Compound: staphylococcal alpha-toxin (MeSH C021091)
